A KEGG ortholog group

[Pathways]
- Protein processing in endoplasmic reticulum (map04141)

[Functional classification]
- KEGG Orthology (KO) > Brite Hierarchies > Protein families: genetic information processing > Membrane trafficking
- Membrane trafficking > Endoplasmic reticulum (ER) - Golgi transport > Forward pathways > Coat protein complex II (COP-II)

Name of this ortholog: prolactin regulatory element-binding protein
KEGG ortholog K14003
Symbol: PREB, SEC12

[Genes in model organisms]
- Homo sapiens (human): PREB
- Mus musculus (house mouse): Preb
- Drosophila melanogaster (fruit fly): CG9175
- Caenorhabditis elegans (nematode): sec-12
- Saccharomyces cerevisiae (budding yeast): SED4, SEC12
- Arabidopsis thaliana (thale cress): STL2P, PHF1, AT5G50550, AT5G50650
- Rattus norvegicus (rat): Preb
- Danio rerio (zebrafish): preb
- Schizosaccharomyces pombe (fission yeast): spo14
- Oryza sativa japonica (Japanese rice): 4342601, 4350905, 9270427

[References]
- Futai E et al. GTP/GDP exchange by Sec12p enables COPII vesicle bud formation on synthetic liposomes. EMBO J 23:4146-55 (2004) doi:10.1038/sj.emboj.7600428
- Weissman JT et al. The mammalian guanine nucleotide exchange factor mSec12 is essential for activation of the Sar1 GTPase directing endoplasmic reticulum export. Traffic 2:465-75 (2001) doi:10.1034/j.1600-0854.2001.20704.x
